proline iminopeptidase
KEGG ortholog K01259
Symbol: pip
EC: 3.4.11.5

[Reactions catalysed]
- Peptide + H2O <=> L-Proline + Peptide (R00135)

[Pathways]
- Arginine and proline metabolism (map00330)
- Metabolic pathways (map01100)

[Functional classification]
- KEGG Orthology (KO) > Brite Hierarchies > Protein families: metabolism > Peptidases and inhibitors
- Enzymes > 3. Hydrolases > 3.4  Acting on peptide bonds (peptidases) > 3.4.11  Aminopeptidases > 3.4.11.5  prolyl aminopeptidase
- Peptidases and inhibitors > Serine peptidases > Family S33

[Genes in model organisms]
- Arabidopsis thaliana (thale cress): PIP
- Oryza sativa japonica (Japanese rice): 4339305
- Mycobacterium tuberculosis H37Rv: pip
- Pseudomonas aeruginosa PAO1: PA5080

[Cross-references]
- COG: COG0596

[References]
- Zhang J et al. Synergistic activation of the pathogenicity-related proline iminopeptidase gene in Xanthomonas campestris pv. campestris by HrpX and a LuxR homolog. Appl Environ Microbiol 78:7069-74 (2012) doi:10.1128/AEM.01726-12
- Li N et al. Characterization of a unique proline iminopeptidase from white-rot basidiomycetes Phanerochaete chrysosporium. Biochimie 92:779-88 (2010) doi:10.1016/j.biochi.2010.02.022
